3-demethylchaxamycin A (cpd45739) in ModelSEED biochemistry

formula C34H42NO10, charge -1, mass 625.714; SMILES C/C1=C\[C@H](C)[C@H](O)[C@@H](C)[C@@H](O)[C@H](C)[C@H](O)[C@H](C)[C@@H](O)[C@@H](C)/C=C/C=C\C(=O)NC2=CC(=O)c3c(c([O-])c(C)c(O)c3C2=O)C1=O; InChIKey QESARTPORXKNRD-CTYJOEOASA-M

MetaCyc CPD-21907

Formed in:
- Acceptor + prochaxamycin <=> Donor-H2 + 3-demethylchaxamycin A (rxn60694)
Consumed in:
- S-Adenosyl-L-methionine + 3-demethylchaxamycin A <=> S-Adenosyl-homocysteine + H+ + chaxamycin A (rxn59923)